Relations of Homo sapiens TNFRSF25 in Comparative Toxicogenomics Database, through Pathway Commons
Pathway Commons computed the links between genes from records about chemicals. Many just mean that two genes share a chemical or a treatment in the cited papers.

TNFRSF25 changes the state of STAT3 [PMID 22027265].
TNFRSF25 has its expression controlled by NOG [PMID 27188386].
TNFRSF25 is affected by 17beta-estradiol [PMID 19429434, 23019147, 35192832]; 2,2',4,4'-Tetrabromodiphenyl ether [PMID 27589474]; 2,2',5,5'-tetrachlorobiphenyl [PMID 36804509]; 2,3,7,8-tetrachlorodibenzodioxine [PMID 18762178, 33387578]; 3,3'-diindolylmethane [PMID 22514694]; 4,4'-sulfonyldiphenol [PMID 33312107]; Arsenic [PMID 19962721]; Arsenic Trioxide [PMID 15761015, 17530438, 19730151]; Licochalcone A [PMID 30055311]; Manganese [PMID 17175027]; N(alpha)-methyl-L-tryptophan [PMID 31054353]; N-methyl-N'-nitro-N-nitrosoguanidine [PMID 12634122]; acetylsalicylic acid [PMID 20457246]; acrylamide [PMID 32763439]; all-trans-retinoic acid [PMID 33167477]; aristolochic acid A [PMID 33212167]; benzo[a]pyrene [PMID 27901495]; bisphenol A [PMID 19371625, 23019147, 32156529, 32763279, 33312107, 35192832 and 1 more]; bisphenol F [PMID 33312107]; cadmium atom [PMID 22562489]; capsaicin [PMID 19502594]; chromium(6+) [PMID 17382205]; cisplatin [PMID 27392435]; copper(II) sulfate [PMID 19549813]; cyclosporin A [PMID 25562108].
TNFRSF25 is affected by diazinon [PMID 22964155]; diethylstilbestrol [PMID 19371625]; dioscin [PMID 29990575, 33359023]; disodium selenite [PMID 16705456]; dorsomorphin [PMID 27188386]; doxorubicin [PMID 16705698]; fluoride salt [PMID 19962721]; fonofos [PMID 22847954]; genistein [PMID 19371625, 23019147]; hesperidin [PMID 24633329]; hydrogen peroxide [PMID 20044591]; hydroquinone [PMID 15452088]; lipopolysaccharide [PMID 31935363]; manganese(II) chloride [PMID 17175027]; melittin [PMID 22027265]; metformin [PMID 29309887]; methotrexate [PMID 21678067]; microcystin RR [PMID 19111056]; morin [PMID 28689916]; nickel sulfate [PMID 17382205]; paclitaxel [PMID 29309887]; paraquat [PMID 18836921]; parathion [PMID 22847954]; phenylarsine oxide [PMID 25417048]; poly(ethylene glycol) [PMID 24888373].
TNFRSF25 is affected by polychlorobiphenyl [PMID 21334430]; potassium chromate [PMID 17382205]; propylparaben [PMID 24481588]; pyrethrins [PMID 35321623]; raloxifene hydrochloride [PMID 19429434]; sunitinib [PMID 31533062]; terbufos [PMID 22847954]; thymoquinone [PMID 31935363]; urethane [PMID 28818685]; valproic acid [PMID 23179753, 25979313, 26272509, 27188386, 28001369, 29154799]; vorinostat [PMID 27188386]; zearalenone [PMID 19371625]; zoledronic acid [PMID 19036117].